Chivosazole C
KEGG compound C15730

Properties
  Formula: C47H67NO12
  Exact mass: 837.4663
  Mol weight: 838.03
  Sequence: 0 Mak  1 Mak  2 Mtk  3 Mtd  4 Mad  5 Mad  6 Mak  7 Mak  8 Mtn 9 Ser  10 Mad  11 Mak  12 Mtd  13 Mtd  14 Mad  15 Mad  16 Man
  Type: PKNRP
  Organism: Polyangium cellulosum
  Gene: 0-3 chiB [UP:Q2N3T1]; 4-8 chiC [UP:Q2N3T0]; 9-10 chiD [UP:Q2N3S9]; 11-13 chiE [UP:Q2N3S8]; 14-16 chiF [UP:Q2N3S7]

Cross-references
  PubChem: 47205056
  ChEBI: 80059
  J-GLOBAL: J873.538G
